evatromonoside (cpd45658) in ModelSEED biochemistry

formula C29H44O7, charge 0, mass 504.662; SMILES C[C@H]1O[C@@H](O[C@H]2CC[C@@]3(C)[C@H](CC[C@@H]4[C@@H]3CC[C@]3(C)[C@@H](C5=CC(=O)OC5)CC[C@]43O)C2)C[C@H](O)[C@@H]1O; InChIKey NQOMDNMTNVQXRR-WQLPVBBFSA-N

Synonyms: digitoxigenin monodigitoxoside

MetaCyc CPD-22617

Formed in:
- H2O + glucoevatromonoside => D-Glucose + evatromonoside (rxn57508)
- Cerberigenin + UDP-alpha-D-digitoxose <=> UDP + H+ + evatromonoside (rxn58493)
Consumed in:
- UDP-glucose + evatromonoside <=> UDP + H+ + glucoevatromonoside (rxn59730)
- evatromonoside + UDP-alpha-D-digitoxose <=> UDP + H+ + digitoxigenin didigitoxoside (rxn60495)